Other reactions (part 16 of 36)

ModelSEED model template for mycobacteria. Each reaction is followed by the functional roles that bring it into a model.

Glucose-1-phosphate + Riboflavin <=> FMN + alpha-D-Glucose (rxn15052; gapfilling)
2-Oxoglutarate + Ornithine => H2O + L-Glutamate + H+ + 1-Pyrroline-5-carboxylate (rxn15055; gapfilling)
ITP + alpha-D-Glucose => H+ + IDP + alpha-D-Glucose 6-phosphate (rxn15058; gapfilling)
ITP + beta-D-Glucose => H+ + IDP + beta-D-Glucose 6-phosphate (rxn15059; gapfilling)
CTP + beta-D-Fructose 6-phosphate => H+ + CDP + beta-D-Fructose 1,6-bisphosphate (rxn15063; gapfilling)
UTP + beta-D-Fructose 6-phosphate => UDP + H+ + beta-D-Fructose 1,6-bisphosphate (rxn15065; gapfilling)
ITP + beta-D-Fructose 6-phosphate => H+ + IDP + beta-D-Fructose 1,6-bisphosphate (rxn15066; gapfilling)
NADP + D-glucitol 6-phosphate <=> NADPH + H+ + alpha-D-Glucose 6-phosphate (rxn15070; gapfilling)
NADP + D-glucitol 6-phosphate <=> NADPH + H+ + beta-D-Glucose 6-phosphate (rxn15071; gapfilling)
NADP + alpha-D-Glucose 6-phosphate <=> NADPH + H+ + 6-phospho-D-glucono-1-5-lactone (rxn15072; gapfilling)
H2O + Trehalose 6-phosphate => beta-D-Glucose + beta-D-Glucose 6-phosphate (rxn15074; gapfilling)
H2O + maltose-6-phosphate => beta-D-Glucose + beta-D-Glucose 6-phosphate (rxn15076; gapfilling)
H2O + cellobiose 6-phoshate => beta-D-Glucose + beta-D-Glucose 6-phosphate (rxn15078; gapfilling)
Glycerol-3-phosphate + alpha-D-Glucose <=> Glycerol + alpha-D-Glucose 6-phosphate (rxn15079; gapfilling)
Glycerol-3-phosphate + beta-D-Glucose <=> Glycerol + beta-D-Glucose 6-phosphate (rxn15080; gapfilling)
D-Fructose + beta-D-Glucose <=> Gluconolactone + Sorbitol (rxn15082; gapfilling)
D-Fructose + alpha-D-Glucose <=> Gluconolactone + Sorbitol (rxn15083; gapfilling)
ITP + D-Fructose => H+ + IDP + beta-D-Fructose 6-phosphate (rxn15084; gapfilling)
2 Phosphate + alpha-Maltose => H2O + 2 Glucose-1-phosphate (rxn15102; gapfilling)
2 Phosphate + Maltose => H2O + 2 Glucose-1-phosphate (rxn15103; gapfilling)
Glycerol => H2O + L-Lactaldehyde (rxn15106; gapfilling)
Glycerol => H2O + D-Lactaldehyde (rxn15107; gapfilling)
ATP + alpha-D-Ribose 5-phosphate => ADP + H+ + Ribose 1,5-bisphosphate (rxn15109; gapfilling)
Phosphate + ADPribose => ADP + H+ + alpha-D-Ribose 5-phosphate (rxn15111; gapfilling)
H2O + NADP + beta-D-Ribofuranose <=> NADPH + 2 H+ + D-Ribonate (rxn15117; gapfilling)
O2 + beta D-Galactose => H2O2 + D-galacto-Hexodialdose (rxn15134; gapfilling)
O2 + alpha-D-Galactose => H2O2 + D-galacto-Hexodialdose (rxn15135; gapfilling)
H2O + beta-Lactose => beta-D-Glucose + beta D-Galactose (rxn15136; gapfilling)
H2O + Melibiose => beta-D-Glucose + alpha-D-Galactose (rxn15138; gapfilling)
dATP + alpha-D-Glucose => H+ + dADP + alpha-D-Glucose 6-phosphate (rxn15148; gapfilling)
dATP + beta-D-Glucose => H+ + dADP + beta-D-Glucose 6-phosphate (rxn15149; gapfilling)
D-Fructose + dATP => H+ + dADP + beta-D-Fructose 6-phosphate (rxn15150; gapfilling)
H2O + NAD + N-Acetyl-beta-D-glucosamine <=> NADH + 2 H+ + N-Acetyl-D-glucosaminate (rxn15156; gapfilling)
H2O + O2 + N-Acetyl-beta-D-glucosamine => H2O2 + H+ + N-Acetyl-D-glucosaminate (rxn15157; gapfilling)
UDP-galactose + N-Acetyl-beta-D-glucosamine <=> UDP + H+ + N-Acetyllactosamine (rxn15159; gapfilling)
Citrate <=> D-threo-Isocitric acid (rxn15171; gapfilling)
Citrate <=> D-erythro-Isocitric acid (rxn15172; gapfilling)
ITP + alpha-D-Mannose => H+ + IDP + D-mannose-6-phosphate (rxn15175; gapfilling)
ITP + beta-D-Mannose => H+ + IDP + D-mannose-6-phosphate (rxn15176; gapfilling)
dATP + alpha-D-Mannose => H+ + dADP + D-mannose-6-phosphate (rxn15180; gapfilling)
dATP + beta-D-Mannose => H+ + dADP + D-mannose-6-phosphate (rxn15181; gapfilling)
alpha-Cellobiose + A <=> Cellobiose-1,5-lactone + AH2 (rxn15199; gapfilling)
beta-Cellobiose + A <=> Cellobiose-1,5-lactone + AH2 (rxn15200; gapfilling)
H2O + Cholesteryl-beta-D-glucoside => Cholesterol + beta-D-Glucose (rxn15207; gapfilling)
H2O + Cholesteryl-beta-D-glucoside => Cholesterol + alpha-D-Glucose (rxn15208; gapfilling)
Acetyl-CoA + alpha-Maltose => CoA + Acetyl-maltose (rxn15223; gapfilling)
Acetyl-CoA + Maltose => CoA + Acetyl-maltose (rxn15224; gapfilling)
Maltose <=> TRHL (rxn15226; gapfilling)
D-Arabinose <=> alpha-D-Ribulose (rxn15227; gapfilling)
beta-Lactose + A <=> 3-Ketolactose + AH2 (rxn15232; gapfilling)
Acetyl-CoA + N-Acetyl-alpha-neuraminate => CoA + N-Acetyl-4-O-acetylneuraminate (rxn15258; gapfilling)
Acetyl-CoA + N-Acetyl-beta-neuraminate => CoA + N-Acetyl-4-O-acetylneuraminate (rxn15259; gapfilling)
Acetyl-CoA + N-Acetyl-alpha-neuraminate => CoA + N-Acetyl-7-O-acetylneuraminate (rxn15260; gapfilling)
Acetyl-CoA + N-Acetyl-beta-neuraminate => CoA + N-Acetyl-7-O-acetylneuraminate (rxn15261; gapfilling)
Acetyl-CoA + N-Acetyl-alpha-neuraminate => CoA + N-Acetyl-9-O-acetylneuraminate (rxn15262; gapfilling)
Acetyl-CoA + N-Acetyl-beta-neuraminate => CoA + N-Acetyl-9-O-acetylneuraminate (rxn15263; gapfilling)
H2O + O2 + beta-D-Glucosamine => H2O2 + H+ + Glucosaminate (rxn15285; gapfilling)
H2O + N-Sulfo-D-glucosamine => Sulfate + beta-D-Glucosamine (rxn15286; gapfilling)
ITP + beta-D-Glucosamine => H+ + IDP + D-Glucosamine phosphate (rxn15287; gapfilling)
dATP + beta-D-Glucosamine => H+ + dADP + D-Glucosamine phosphate (rxn15288; gapfilling)
H2O + NAD + galacturonate <=> NADH + 2 H+ + D-Mucic acid (rxn15291; gapfilling)
Pyruvate + D-3-Amino-isobutanoate <=> L-Alanine + (S)-Methylmalonate semialdehyde (rxn15297; gapfilling)
H2O + Starch => Maltose + Maltodextrin (rxn15300; gapfilling)
UDP-glucose + 3beta-Hydroxysterol <=> UDP + H+ + Sterol 3-beta-D-glucoside (rxn15301; gapfilling)
H2O + Steryl ester <=> 3beta-Hydroxysterol + Fatty acid (rxn15303; gapfilling)
Squalene 2,3-oxide => 3beta-Hydroxysterol (rxn15304; gapfilling)
GDP-glucose + alpha-D-Glucose 6-phosphate <=> GDP + H+ + Trehalose 6-phosphate (rxn15310; gapfilling)
GDP-glucose + beta-D-Glucose 6-phosphate <=> GDP + H+ + Trehalose 6-phosphate (rxn15311; gapfilling)
(R)-Acetoin + alpha-D-Ribose 5-phosphate <=> Acetaldehyde + 1-Deoxy-D-altro-heptulose 7-phosphate (rxn15320; gapfilling)
alpha-Cellobiose + C15602 <=> Cellobiose-1,5-lactone + p-Hydroquinone (rxn15322; gapfilling)
beta-Cellobiose + C15602 <=> Cellobiose-1,5-lactone + p-Hydroquinone (rxn15323; gapfilling)
NADP + (R)-1,2-Propanediol <=> NADPH + H+ + D-Lactaldehyde (rxn15346; gapfilling)
3beta-Hydroxysterol + 1,2-Diacyl-sn-glycerol <=> Glyceride + Steryl ester (rxn15353; gapfilling)
UDP-glucose + (S)-4-Hydroxymandelonitrile <=> UDP + H+ + Taxiphyllin (rxn15358; gapfilling)
L-Cysteine => L-Serine (rxn15366; gapfilling)
D-Cysteine => D-Serine (rxn15367; gapfilling)
HCN + D-Cysteine <=> H+ + H2S + L-3-Cyanoalanine (rxn15370; gapfilling)
2-Oxoglutarate + D-Ornithine <=> L-Glutamate + 2-Oxo-5-aminovalerate (rxn15394; gapfilling)
UDP-xylose + Flavonol 3-O-D-galactoside <=> UDP + H+ + Flavonol 3-O-D-xylosylglycoside (rxn15396; gapfilling)
H2O + 3-Hydroxyisobutyryl-CoA => CoA + H+ + (S)-3-Hydroxyisobutyrate (rxn15401; gapfilling)
H2O + GM3 => LacCer + N-Acetyl-alpha-neuraminate (rxn15404; gapfilling)
H2O + GM3 => LacCer + N-Acetyl-beta-neuraminate (rxn15405; gapfilling)
H2O + GA2 => LacCer + N-Acetyl-beta-D-galactosamine (rxn15406; gapfilling)
H2O + Trihexosylceramide => beta D-Galactose + LacCer (rxn15415; gapfilling)
H2O + Trihexosylceramide => alpha-D-Galactose + LacCer (rxn15416; gapfilling)
3-Oxo-5beta-steroid + A <=> 3-Oxo-delta1-steroid + AH2 (rxn15423; gapfilling)
3-Oxo-5alpha-steroid + A <=> 3-Oxo-delta1-steroid + AH2 (rxn15424; gapfilling)
Maltose + Protein N-pros-phosphohistidine => maltose-6-phosphate + Protein histidine (rxn15449; gapfilling)
H2O + Forssman hapten => Globoside + N-Acetyl-beta-D-galactosamine (rxn15450; gapfilling)
H2O + Globoside => Trihexosylceramide + N-Acetyl-beta-D-galactosamine (rxn15451; gapfilling)
beta-D-Glucose => Sucrose (rxn15452; gapfilling)
alpha-D-Glucose => Sucrose (rxn15453; gapfilling)
L-Inositol + Indole-3-acetyl-beta-1-D-glucose <=> beta-D-Glucose + Indole-3-acetyl-myo-inositol (rxn15456; gapfilling)
L-Inositol + Indole-3-acetyl-beta-1-D-glucose <=> Indole-3-acetyl-myo-inositol + alpha-D-Glucose (rxn15457; gapfilling)
UDP-glucose + DIMBOA <=> UDP + H+ + (2R)-2-beta-D-Glucopyranosyloxy-4-hydroxy-7-methoxy-(2H)-1,4-benzoxazin-3(4H)-one (rxn15476; gapfilling)
ATP + CoA + 3alpha,7alpha,12alpha-Trihydroxy-5beta-cholestanate => PPi + AMP + (25S)-3alpha,7alpha,12alpha-Trihydroxy-5beta-cholestan-26-oyl-CoA (rxn15477; gapfilling)
FAD + (25R)-3alpha,7alpha,12alpha-Trihydroxy-5beta-cholestan-26-oyl-CoA <=> FADH2 + 3alpha,7alpha,12alpha-Trihydroxy-5beta-cholest-24-enoyl-CoA (rxn15479; gapfilling)
FAD + (25S)-3alpha,7alpha,12alpha-Trihydroxy-5beta-cholestan-26-oyl-CoA <=> FADH2 + 3alpha,7alpha,12alpha-Trihydroxy-5beta-cholest-24-enoyl-CoA (rxn15480; gapfilling)
UDP-N-acetyl-D-galactosamine + GM3 <=> UDP + H+ + N-Acetyl-D-galactosaminyl-1,4-beta-N-acetylneuraminyl-2,3-alpha-D-galactosyl-1,4-beta-D-glucosylceramide (rxn15481; gapfilling)
H2O + GM2 => GA2 + N-Acetyl-alpha-neuraminate (rxn15485; gapfilling)
H2O + GM2 => GA2 + N-Acetyl-beta-neuraminate (rxn15486; gapfilling)
H2O + GD1a => GM1 + N-Acetyl-alpha-neuraminate (rxn15487; gapfilling)
H2O + GD1a => GM1 + N-Acetyl-beta-neuraminate (rxn15488; gapfilling)
TPP + (S)-2-Acetolactate <=> Pyruvate + 2-Hydroxyethyl-ThPP (rxn15491; gapfilling)
H2O + Cyanoglycoside => beta-D-Glucose + Cyanohydrin (rxn15501; gapfilling)
H2O + Cyanoglycoside => Cyanohydrin + alpha-D-Glucose (rxn15502; gapfilling)
H+ + 4-(3-Methylbut-2-enyl)-L-tryptophan <=> H2O + Elymoclavine (rxn15512; gapfilling)
H2O + GQ1 => GT1b + N-Acetyl-alpha-neuraminate (rxn15515; gapfilling)
H2O + GQ1 => GT1b + N-Acetyl-beta-neuraminate (rxn15516; gapfilling)
H2O + GT1b => GD1b + N-Acetyl-alpha-neuraminate (rxn15517; gapfilling)
H2O + GT1b => GD1b + N-Acetyl-beta-neuraminate (rxn15518; gapfilling)
NADPH + Acetyl-CoA + H+ + Malonyl-CoA <=> 2 H2O + 2 NADP + 2 CoA + 2 CO2 + Higher fatty acid (rxn15527; gapfilling)
NADPH + 4 H+ + Methylmalonyl-CoA + Acyl-CoA => H2O + NADP + CoA + CO2 + Multi-methyl-branched acyl-CoA (rxn15528; gapfilling)
NADPH + 4 H+ + L-methylmalonyl-CoA + Acyl-CoA => H2O + NADP + CoA + CO2 + Multi-methyl-branched acyl-CoA (rxn15529; gapfilling)
NADH + NADPH + Acetyl-CoA + H+ + Malonyl-CoA <=> H2O + NAD + NADP + CoA + CO2 + Long-chain acyl-CoA (rxn15530; gapfilling)
Phosphate + Lacto-N-biose => D-Galactose 1-phosphate + N-Acetyl-beta-D-glucosamine (rxn15537; gapfilling)
2-Inosose => H2O + D-2,3-Diketo 4-deoxy-epi-inositol (rxn15544; gapfilling)
O2 + D-Mannitol => H2O2 + alpha-D-Mannose (rxn15547; gapfilling)
O2 + D-Mannitol => H2O2 + beta-D-Mannose (rxn15548; gapfilling)
Glycine + 2 A <=> CO2 + HCN + 2 AH2 (rxn15549; gapfilling)
Phosphate + Trehalose 6-phosphate => beta-D-Glucose 1-phosphate + alpha-D-Glucose 6-phosphate (rxn15550; gapfilling)
Phosphate + Trehalose 6-phosphate => beta-D-Glucose 1-phosphate + beta-D-Glucose 6-phosphate (rxn15551; gapfilling)
Phosphate + 1,3-beta-Glucan <=> Glucose-1-phosphate (rxn15555; gapfilling)
Phosphate + Cellulose <=> Glucose-1-phosphate (rxn15556; gapfilling)
GDP + Cellulose <=> GDP-glucose (rxn15559; gapfilling)
Phosphate + Maltose => beta-D-Glucose 1-phosphate + alpha-D-Glucose (rxn15560; gapfilling)
ADPglucose <=> ADP + Amylose (rxn15562; gapfilling)
Phosphate + Amylose <=> Glucose-1-phosphate (rxn15563; gapfilling)
Sucrose <=> D-Fructose + Amylose (rxn15565; gapfilling)
Phosphate + CELB => Glucose-1-phosphate + beta-D-Glucose (rxn15566; gapfilling)
Phosphate + CELB => Glucose-1-phosphate + alpha-D-Glucose (rxn15567; gapfilling)
H2O + 2 Glucose-1-phosphate => 2 Phosphate + Maltose (rxn15568; gapfilling)
Sucrose <=> D-Fructose + Dextran (rxn15569; gapfilling)
UDP-galactose + beta-D-Glucose <=> UDP + H+ + LACT (rxn15570; gapfilling)
UDP-galactose + alpha-D-Glucose <=> UDP + H+ + LACT (rxn15571; gapfilling)
Amylose + alpha-D-Glucose <=> Maltose (rxn15572; gapfilling)
UDPgalacturonate <=> UDP + Pectate (rxn15573; gapfilling)
beta-D-Mannosylphosphodecaprenol <=> Decaprenol phosphate + 1,6-alpha-D-Mannosyloligosaccharide (rxn15574; gapfilling)
H2O + Cellulose <=> beta-D-Glucose (rxn15575; gapfilling)
H2O + 1,3-beta-Glucan <=> alpha-D-Glucose (rxn15576; gapfilling)
H2O + Brachiose => 2 alpha-D-Glucose (rxn15577; gapfilling)
H2O + LACT => beta D-Galactose + alpha-D-Glucose (rxn15582; gapfilling)
H2O + 6-Phosphosucrose => alpha-D-Glucose 6-phosphate + beta-D-Fructose (rxn15584; gapfilling)
H2O + CELB => 2 alpha-D-Glucose (rxn15585; gapfilling)
H2O + LACT => beta-D-Glucose + beta D-Galactose (rxn15588; gapfilling)
H2O + Dextrin => Amylose + alpha-D-Glucose (rxn15590; gapfilling)
Dextrin => Maltose + Amylose (rxn15591; gapfilling)
Amylose => Dextran (rxn15593; gapfilling)
Phosphate + Dextrin => Glucose-1-phosphate + Amylose (rxn15594; gapfilling)
Amylose => Dextrin (rxn15595; gapfilling)
H2O + Dextrin <=> alpha-D-Glucose (rxn15596; gapfilling)
H2O + 2 Cellulose <=> CELB (rxn15597; gapfilling)
H2O + Pectate <=> D-Galacturonate (rxn15598; gapfilling)
H2O + Pectate <=> galacturonate (rxn15599; gapfilling)
H2O + 1,3-beta-Glucan <=> beta-D-Glucose (rxn15603; gapfilling)
GLUM => H2O + Chitosan (rxn15605; gapfilling)
beta-D-Glucosamine => H2O + Chitosan (rxn15606; gapfilling)
TPP + Sedoheptulose7-phosphate <=> 2-(1,2-Dihydroxyethyl)-TPP + alpha-D-Ribose 5-phosphate (rxn15640; gapfilling)
NADP + beta D-Galactose <=> NADPH + H+ + D-Galactonolactone (rxn15654; gapfilling)
NADP + alpha-D-Galactose <=> NADPH + H+ + D-Galactonolactone (rxn15655; gapfilling)
NAD + D-Mannitol <=> NADH + H+ + alpha-D-Mannose (rxn15658; gapfilling)
NAD + D-Mannitol <=> NADH + H+ + beta-D-Mannose (rxn15659; gapfilling)
NADP + D-Lactaldehyde <=> NADPH + H+ + 2-Oxopropanal (rxn15660; gapfilling)
NADPH + H+ + C15602 <=> NADP + p-Hydroquinone (rxn15674; gapfilling)
15-cis-Phytoene => 4 H+ + 9,9'-Di-cis-zeta-carotene (rxn15681; gapfilling)
9,9'-Di-cis-zeta-carotene + 2 C15602 <=> 7,9,7',9'-Tetra-cis-lycopene + 2 p-Hydroquinone (rxn15682; gapfilling)
2 H+ + gamma-Carotene => 1',2'-Dihydro-gamma-carotene (rxn15687; gapfilling)
gamma-Carotene => 2 H+ + 1',2'-Dihydrochlorobactene (rxn15688; gapfilling)
H2O + Fructoselysine 6-phosphate <=> L-Lysine + alpha-D-Glucose 6-phosphate (rxn15721; gapfilling)
H2O + Fructoselysine 6-phosphate <=> D-Lysine + alpha-D-Glucose 6-phosphate (rxn15722; gapfilling)
H2O + Fructoselysine 6-phosphate <=> L-Lysine + beta-D-Glucose 6-phosphate (rxn15723; gapfilling)
H2O + Fructoselysine 6-phosphate <=> D-Lysine + beta-D-Glucose 6-phosphate (rxn15724; gapfilling)
NAD + (R)-2-Hydroxyglutarate <=> NADH + 2-Oxoglutarate + H+ (rxn15726; gapfilling)
Acyl phosphate + alpha-D-Glucose => Carboxylic acid + alpha-D-Glucose 6-phosphate (rxn15729; gapfilling)
beta-D-Glucose + Acyl phosphate => Carboxylic acid + beta-D-Glucose 6-phosphate (rxn15730; gapfilling)
Acyl phosphate + alpha-D-Mannose => Carboxylic acid + D-mannose-6-phosphate (rxn15731; gapfilling)
beta-D-Mannose + Acyl phosphate => Carboxylic acid + D-mannose-6-phosphate (rxn15732; gapfilling)
D-Fructose + Acyl phosphate => Carboxylic acid + beta-D-Fructose 6-phosphate (rxn15733; gapfilling)
beta-D-Glucose + Phosphoramidate => NH3 + Glucose-1-phosphate (rxn15740; gapfilling)
Phosphoramidate + alpha-D-Glucose => NH3 + Glucose-1-phosphate (rxn15741; gapfilling)
S-Adenosyl-L-methionine + L-Tryptophan => S-Adenosyl-homocysteine + H+ + L-2-Methyltryptophan (rxn15744; gapfilling)
H2O + N-Acetyl-4-O-acetylneuraminate => Acetate + H+ + N-Acetyl-alpha-neuraminate (rxn15759; gapfilling)
H2O + N-Acetyl-4-O-acetylneuraminate => Acetate + H+ + N-Acetyl-beta-neuraminate (rxn15760; gapfilling)
H2O + N-Acetyl-9-O-acetylneuraminate => Acetate + H+ + N-Acetyl-alpha-neuraminate (rxn15761; gapfilling)
H2O + N-Acetyl-9-O-acetylneuraminate => Acetate + H+ + N-Acetyl-beta-neuraminate (rxn15762; gapfilling)
L-Cysteine + IAOx N-oxide <=> H2O + S-(Indolylmethylthiohydroximoyl)-L-cysteine (rxn15764; gapfilling)
Glycerone-phosphate + L-Aspartate4-semialdehyde => 2 H2O + Phosphate + H+ + 3,4-AHBA (rxn15774; gapfilling)
GSH + S <=> S-Sulfanylglutathione (rxn15776; gapfilling)
NADP + 2-Dehydro-D-galactonate <=> NADPH + H+ + 2,5-diketo-D-gluconate (rxn15833; gapfilling)
NADP + L-Idonate <=> NADPH + H+ + 2-Dehydro-D-galactonate (rxn15834; gapfilling)
NADP + L-Idonate <=> NADPH + H+ + 2-Dehydro-D-gluconate (rxn15835; gapfilling)
GDP-mannose + beta-D-Fructose 6-phosphate <=> GDP + H+ + Mannosylfructose 6-phosphate (rxn15878; gapfilling)
ATP + N-Acetyl-beta-D-galactosamine => ADP + H+ + N-Acetyl-D-galactosamine 1-phosphate (rxn15881; gapfilling)
ATP + N-Acetyl-beta-D-glucosamine => ADP + H+ + N-Acetyl-alpha-D-glucosamine 1-phosphate (rxn15882; gapfilling)
H+ + C-132-Carboxypyropheophorbide a => CO2 + Pyropheophorbide a (rxn15885; gapfilling)
UDP-L-arabinose <=> UDP-L-arabinofuranose (rxn15898; gapfilling)
ATP + H+ + Gentamicin A => PPi + 2''-Adenylylgentamicin A (rxn15917; gapfilling)
H2O + O2 + N1-Acetylspermidine => H2O2 + Putrescine + 3-Acetamidopropanal (rxn15944; gapfilling)
Methanophenazine + H2 <=> Dihydromethanophenazine (rxn15961; gapfilling)
3-Phosphoglycerate => D-fructose-1,6-bisphosphate (rxn15965; gapfilling)
3-Phosphoglycerate => beta-D-Fructose 1,6-bisphosphate (rxn15966; gapfilling)
NAD + S-(Hydroxymethyl)mycothiol <=> NADH + H+ + S-Formylmycothiol (rxn15991; gapfilling)
CO2 + 3 H+ + 2 e- <=> H2O + CO (rxn16153; gapfilling)
CoA + CO2 + H+ + 2 e- + Methylcorrinoid <=> H2O + Acetyl-CoA + Corrinoid (rxn16164; gapfilling)
Quinate + C15602 <=> 5-Dehydroquinate + p-Hydroquinone (rxn16165; gapfilling)
H+ + Methylmercury <=> Hg2+ + Methane (rxn16180; gapfilling)
Landomycin J => Landomycin B (rxn16202; gapfilling)
Landomycin B => Landomycin A (rxn16203; gapfilling)
O2 + 2-Oxoglutarate + L-Arginine => CO2 + Succinate + beta-Hydroxyarginine (rxn16204; gapfilling)
ATP + 2 CTP + tRNA precursor <=> 3 PPi + tRNA with a 3' CCA end (rxn16219; gapfilling)
CTP + tRNA precursor <=> PPi + tRNA with a 3' cytidine (rxn16220; gapfilling)
CTP + tRNA with a 3' cytidine => PPi + tRNA with a 3' CC end (rxn16221; gapfilling)
ATP + tRNA with a 3' CC end => PPi + tRNA with a 3' CCA end (rxn16223; gapfilling)
Fe+3 + Apoferritin <=> Ferritin (rxn16259; gapfilling)
UDPglucuronate + Aglycon <=> UDP + Acceptor beta-D-glucuronoside (rxn16265; gapfilling)
2 NO + Menaquinol <=> H2O + Nitrous oxide + mql7 (rxn16282; gapfilling)
H2O + NAD + Glucuronate <=> NADH + 2 H+ + Glucarate (rxn16284; gapfilling)
H2O + NAD + beta-D-Glucuronic acid <=> NADH + 2 H+ + Glucarate (rxn16285; gapfilling)
ATP + Acetate + ACP => PPi + AMP + Acetyl-ACP (rxn16317; gapfilling)
Ethanol + Q <=> Acetaldehyde + QH2 (rxn16323; gapfilling)
Formate + A <=> CO2 + AH2 (rxn16325; gapfilling)
Oxalate + 2 Oxidizedferredoxin => 2 CO2 + 2 Reducedferredoxin (rxn16328; gapfilling)
H+ + Indole-3-carboxylate => CO2 + indol (rxn16330; gapfilling)
Succinate + mql7 <=> Fumarate + Menaquinol (rxn16332; gapfilling)
O2 + 2 Menaquinol => 2 H2O + 2 mql7 (rxn16334; gapfilling)
H2O + D-Amino acid + C15602 <=> NH3 + 2-Oxo acid + p-Hydroquinone (rxn16335; gapfilling)
Formate + C15602 <=> CO2 + p-Hydroquinone (rxn16336; gapfilling)
Nitrate + p-Hydroquinone <=> H2O + Nitrite + C15602 (rxn16339; gapfilling)
2 H+ + trdox + 2 Reducedferredoxin <=> trdrd + 2 Oxidizedferredoxin (rxn16344; gapfilling)
O2 + 2 QH2 => 2 H2O + 2 Q (rxn16346; gapfilling)
H2O2 + 2 H+ + HBr + RH <=> 2 H2O + RBr (rxn16347; gapfilling)
H2O2 + H+ + RH <=> H2O + ROH (rxn16349; gapfilling)
NAD + 2 Oxidizedferredoxin + 2 H2 => NADH + 3 H+ + 2 Reducedferredoxin (rxn16350; gapfilling)
O2 + 2-Oxoglutarate + Protein N6,N6-dimethyl-L-lysine => CO2 + Succinate + Formaldehyde + Protein N6-methyl-L-lysine (rxn16352; gapfilling)
O2 + 2-Oxoglutarate + Protein N6-methyl-L-lysine => CO2 + Succinate + Formaldehyde + Protein lysine (rxn16353; gapfilling)
O2 + NH3 + AH2 <=> H2O + Hydroxylamine + A (rxn16361; gapfilling)
NADP + L-Tyrosine + I- <=> NADPH + 3-Iodo-L-tyrosine (rxn16362; gapfilling)
NADP + I- + 3-Iodo-L-tyrosine <=> NADPH + L-Diiodotyrosine (rxn16363; gapfilling)
S-Adenosyl-L-methionine + I- <=> S-Adenosyl-homocysteine + Methyl iodide (rxn16364; gapfilling)
NAD + CoA + (R)-Acetoin <=> NADH + Acetyl-CoA + H+ + Acetaldehyde (rxn16365; gapfilling)
Acetyl-CoA + H+ + Malonyl-CoA => CoA + CO2 + Acetoacetyl-CoA (rxn16368; gapfilling)
Benzoyl-CoA + Phenylcarbinol => CoA + Benzyl benzoate (rxn16369; gapfilling)
Sulfite + phosphoserine => Phosphate + L-Cysteate (rxn16371; gapfilling)
Spermidine + S-Adenosylmethioninamine <=> 2 H+ + 5-Methylthioadenosine + Thermospermine (rxn16372; gapfilling)
H2O + DPG <=> Phosphate + 2-Phospho-D-glycerate (rxn16373; gapfilling)
H+ + SALC => CO2 + Phenol (rxn16381; gapfilling)
H2O2 + 2 L-Ascorbate => 2 H2O + 2 H+ + 2 Ascorbate radical (rxn16382; gapfilling)
NADPH + 2 Fe+3 => NADP + H+ + 2 Fe+2 (rxn16383; gapfilling)
H2O + 2 NAD + (R)-2,3-Dihydroxypropane-1-sulfonate <=> 2 NADH + 3 H+ + (2R)-3-Sulfolactate (rxn16387; gapfilling)
D-glucose-6-phosphate + Coenzyme F420 <=> Reduced coenzyme F420 + 6-phospho-D-glucono-1-5-lactone (rxn16392; gapfilling)
Coenzyme F420 + alpha-D-Glucose 6-phosphate <=> Reduced coenzyme F420 + 6-phospho-D-glucono-1-5-lactone (rxn16393; gapfilling)
Coenzyme F420 + beta-D-Glucose 6-phosphate <=> Reduced coenzyme F420 + 6-phospho-D-glucono-1-5-lactone (rxn16394; gapfilling)
L-Sorbose + A <=> AH2 + L-Sorbosone (rxn16395; gapfilling)
Ethanol + N,N-Dimethyl-4-nitrosoaniline <=> Acetaldehyde + 4-(Hydroxylamino)-N,N-dimethylaniline (rxn16396; gapfilling)
Methanol + N,N-Dimethyl-4-nitrosoaniline <=> Formaldehyde + 4-(Hydroxylamino)-N,N-dimethylaniline (rxn16397; gapfilling)
NADPH + O2 + H+ + Benzoyl-CoA => H2O + NADP + 2,3-Dihydro-2,3-dihydroxybenzoyl-CoA (rxn16399; gapfilling)
NADP + CoA + Sulfoacetaldehyde <=> NADPH + H+ + Sulfoacetyl-CoA (rxn16401; gapfilling)
FMN + 2-amino-2-deoxyisochorismic acid => H+ + FMNH2 + 3-(1-Carboxyvinyloxy)anthranilate (rxn16403; gapfilling)
O2 + 7-Chloro-L-tryptophan => H2O2 + 2-Imino-3-(7-chloroindol-3-yl)propanoate (rxn16404; gapfilling)
H2O2 + H+ + Cl- <=> H2O + Hypochlorous acid (rxn16408; gapfilling)
O2 + 4 2-Imino-3-(7-chloroindol-3-yl)propanoate => 2 H2O + 2 NH3 + 2 H+ + 2 3,4-Bis(7-chloroindol-3-yl)pyrrole-2,5-dicarboxylate (rxn16410; gapfilling)
4 NADH + 4 O2 + 6 H+ + 3,4-Bis(7-chloroindol-3-yl)pyrrole-2,5-dicarboxylate => 6 H2O + 4 NAD + 2 CO2 + Dichloroarcyriaflavin A (rxn16411; gapfilling)
O2 + L-Tryptophan + H+ + Cl- + FADH2 <=> 2 H2O + FAD + 7-Chloro-L-tryptophan (rxn16414; gapfilling)
O2 + 2-Oxoglutarate + L-Proline => CO2 + Succinate + cis-3-Hydroxy-L-proline (rxn16416; gapfilling)
NADPH + O2 + L-Tryptophan => H2O + NADP + N-Hydroxy-L-tryptophan (rxn16426; gapfilling)
NADPH + O2 + H+ + N-Hydroxy-L-tryptophan => H2O + NADP + N,N-Dihydroxy-L-tryptophan (rxn16427; gapfilling)
H+ + N,N-Dihydroxy-L-tryptophan => H2O + CO2 + 3-Indoleacetaldoxime (rxn16428; gapfilling)
O2 + 2 H+ + Progesterone + Reducedferredoxin => H2O + Oxidizedferredoxin + 15beta-Hydroxyprogesterone (rxn16430; gapfilling)
ATP + D-Alanine + D-Lactate => ADP + Phosphate + D-Alanyl-(R)-lactate (rxn16431; gapfilling)
ATP + D-Aspartate + [beta-GlcNAc-(1->4)-Mur2Ac(oyl-L-Ala-gamma-D-Glu-L-Lys-D-Ala-D-Ala)]n <=> ADP + Phosphate + H+ + [beta-GlcNAc-(1->4)-Mur2Ac(oyl-L-Ala-gamma-D-Glu-6-N-(beta-D-Asp)-L-Lys-D-Ala-D-Ala)]n (rxn16433; gapfilling)
ATP + L-Cysteine + 1-O-(2-Amino-2-deoxy-alpha-D-glucopyranosyl)-1D-myo-inositol => PPi + AMP + 1-O-[2-(L-Cysteinamido)-2-deoxy-alpha-D-glucopyranosyl]-1D-myo-inositol (rxn16434; gapfilling)
ATP + L-Aspartate + [L-Asp(4-L-Arg)]n <=> ADP + Phosphate + H+ + [L-Asp(4-L-Arg)]n-L-Asp (rxn16435; gapfilling)
ATP + L-Arginine + [L-Asp(4-L-Arg)]n-L-Asp <=> ADP + Phosphate + H+ + [L-Asp(4-L-Arg)]n+1 (rxn16436; gapfilling)
ATP + D-Alanine + D-Serine => ADP + Phosphate + H+ + D-Alanyl-D-serine (rxn16437; gapfilling)
ATP + UDP-N-acetylmuramoyl-L-alanyl-D-glutamate + D-Lysine => ADP + Phosphate + H+ + UDP-N-acetylmuramoyl-L-alanyl-D-glutamyl-D-lysine (rxn16438; gapfilling)
ATP + L-Lysine + [tRNA(Ile2)]-cytidine34 => H2O + PPi + AMP + [tRNA(Ile2)]-lysidine34 (rxn16439; gapfilling)
H2O + ATP + L-Glutamine + Cobyrinate => ADP + Phosphate + L-Glutamate + H+ + Cobyrinate c-monamide (rxn16440; gapfilling)
H2O + ATP + L-Glutamine + Cobyrinate c-monamide => ADP + Phosphate + L-Glutamate + 2 H+ + Cob(II)yrinate diamide (rxn16441; gapfilling)
Farnesyldiphosphate => PPi + (-)-alpha-Gurjunene (rxn16448; gapfilling)
S-Adenosyl-L-methionine + 3'-O-Methyltricetin <=> S-Adenosyl-homocysteine + H+ + Tricin (rxn16455; gapfilling)
Farnesyldiphosphate => PPi + (+)-Cubenene (rxn16457; gapfilling)
H2O + Farnesyldiphosphate => PPi + (+)-Epicubenol (rxn16459; gapfilling)
3 H+ + 3 Malonyl-CoA + Benzoyl-CoA => 4 CoA + 4 CO2 + 3,5-Dihydroxybiphenyl (rxn16463; gapfilling)
Acetyl-CoA + 1-O-[2-(L-Cysteinamido)-2-deoxy-alpha-D-glucopyranosyl]-1D-myo-inositol => CoA + H+ + Mycothiol (rxn16464; gapfilling)
Acetyl-CoA + 3-Hexenol => CoA + (Z)-3-Hexen-1-ol acetate (rxn16473; gapfilling)
UDP-N-acetylglucosamine + Inositol 3-phosphate <=> UDP + H+ + 1-O-(2-Acetamido-2-deoxy-alpha-D-glucopyranosyl)-1D-myo-inositol 3-phosphate (rxn16478; gapfilling)
S-Adenosyl-L-methionine + F- <=> L-Methionine + 5'-Deoxy-5'-fluoroadenosine (rxn16481; gapfilling)
L-Tryptophan + DMAPP => PPi + 7-(3-Methylbut-2-enyl)-L-tryptophan (rxn16482; gapfilling)
S-Adenosyl-L-methionine + Cl- <=> L-Methionine + 5-Deoxy-5-chloroadenosine (rxn16483; gapfilling)
H2O + ATP + 1,6-Anhydro-N-acetyl-beta-muramate <=> ADP + H+ + N-Acetyl-beta-muramate 6-phosphate (rxn16484; gapfilling)
UDP-glucose + di-trans,poly-cis-Undecaprenyl phosphate <=> UMP + alpha-D-Glucopyranosyl-diphospho-ditrans,octacis-undecaprenol (rxn16485; gapfilling)
UDP-xylose + 3-O-alpha-D-Mannopyranosyl-alpha-D-mannopyranose => H+ + UMP + 3-O-(6-O-alpha-D-Xylosylphospho-alpha-D-mannopyranosyl)-alpha-D-mannopyranose (rxn16486; gapfilling)
H2O + 1-O-[2-(Acetylamino)-2-deoxy-alpha-D-glucopyranosyl]-D-myo-Inositol <=> Acetate + H+ + 1-O-(2-Amino-2-deoxy-alpha-D-glucopyranosyl)-1D-myo-inositol (rxn16494; gapfilling)
zeta-Carotene + 2 A <=> Lycopene + 2 AH2 (rxn16502; gapfilling)
H2O + H+ + 5-Methylthioadenosine => NH3 + 5'-S-Methyl-5'-thioinosine (rxn16503; gapfilling)
3-Phosphoglycerate + NDP-glucose <=> NDP + 2-O-(alpha-D-Glucopyranosyl)-3-phospho-D-glycerate (rxn16506; gapfilling)
H2O + 2-O-(alpha-D-Glucopyranosyl)-3-phospho-D-glycerate <=> Phosphate + 2-O-(alpha-D-Glucopyranosyl)-D-glycerate (rxn16507; gapfilling)
Glycerate + ADPglucose <=> ADP + H+ + 2-O-(alpha-D-Glucopyranosyl)-D-glycerate (rxn16508; gapfilling)
GDP-mannose + Glycerate <=> GDP + H+ + alpha-Mannosylglycerate (rxn16509; gapfilling)
GDP-mannose + 2-O-(alpha-D-Glucopyranosyl)-3-phospho-D-glycerate <=> GDP + H+ + 2-O-[2-O-(alpha-D-Mannopyranosyl)-alpha-D-glucopyranosyl]-3-phospho-D-glycerate (rxn16510; gapfilling)
Phosphate + 5'-S-Methyl-5'-thioinosine <=> HYXN + methylthioribose-1-phosphate (rxn16511; gapfilling)
H2O + [Protein]-3-O-(N-acetyl-D-glucosaminyl)-L-serine => N-Acetyl-D-glucosamine + [Protein]-L-serine (rxn16515; gapfilling)
H2O + [Protein]-3-O-(N-acetyl-D-glucosaminyl)-L-serine => N-Acetyl-beta-D-glucosamine + [Protein]-L-serine (rxn16516; gapfilling)
H2O + [Protein]-3-O-(N-acetyl-D-glucosaminyl)-L-threonine => N-Acetyl-D-glucosamine + [Protein]-L-threonine (rxn16517; gapfilling)
H2O + [Protein]-3-O-(N-acetyl-D-glucosaminyl)-L-threonine => N-Acetyl-beta-D-glucosamine + [Protein]-L-threonine (rxn16518; gapfilling)
UDP-N-acetylglucosamine + [Protein]-L-serine <=> UDP + H+ + [Protein]-3-O-(N-acetyl-D-glucosaminyl)-L-serine (rxn16520; gapfilling)
UDP-N-acetylglucosamine + [Protein]-L-threonine <=> UDP + H+ + [Protein]-3-O-(N-acetyl-D-glucosaminyl)-L-threonine (rxn16521; gapfilling)
S-Adenosyl-L-methionine + Tricin <=> S-Adenosyl-homocysteine + H+ + 3',4',5'-O-Trimethyltricetin (rxn16522; gapfilling)
Terpentedienyl diphosphate => PPi + Terpentetriene (rxn16528; gapfilling)
Geranylgeranyl diphosphate => PPi + Elisabethatriene (rxn16529; gapfilling)
4 FAD + Dehydrosqualene => 4 FADH2 + 4,4'-Diapolycopene (rxn16536; gapfilling)
15-cis-Phytoene + 3 A <=> Neurosporene + 3 AH2 (rxn16537; gapfilling)
15-cis-Phytoene + 2 A <=> zeta-Carotene + 2 AH2 (rxn16539; gapfilling)
1,5-Anhydro-D-fructose => H2O + 1,5-Anhydro-4-deoxy-D-glycero-hex-3-en-2-ulose (rxn16540; gapfilling)
1,5-Anhydro-4-deoxy-D-glycero-hex-3-en-2-ulose <=> 2-Hydroxy-2-(hydroxymethyl)-2H-pyran-3(6H)-one (rxn16541; gapfilling)
1,5-Anhydro-D-fructose => H2O + 2-Hydroxy-2-(hydroxymethyl)-2H-pyran-3(6H)-one (rxn16542; gapfilling)
15-cis-Phytoene + 5 A <=> 5 AH2 + 3,4-Dehydrolycopene (rxn16549; gapfilling)
1,5-Anhydro-4-deoxy-D-glycero-hex-3-en-2-ulose <=> 1,5-Anhydro-4-deoxy-D-glycero-hex-1-en-3-ulose (rxn16551; gapfilling)
trans-2,3-dihydro-3-hydroxyanthranilic acid <=> (1R,6S)-6-Amino-5-oxocyclohex-2-ene-1-carboxylate (rxn16553; gapfilling)
Geranylgeranyl diphosphate => Terpentedienyl diphosphate (rxn16560; gapfilling)
Geranylgeranyl diphosphate => Halima-5(6),13-dien-15-yl diphosphate (rxn16561; gapfilling)
15-cis-Phytoene + 4 A <=> Lycopene + 4 AH2 (rxn16562; gapfilling)
Homocitrate <=> Homoisocitrate (rxn16566; gapfilling)
H2O + 2 [L-Asp(4-L-Arg)]n+1 <=> [L-Asp(4-L-Arg)]n + L-Asp(4-L-Arg) (rxn16568; gapfilling)
ATP + H+ + Molybdopterin <=> PPi + Adenylated molybdopterin (rxn16574; gapfilling)
2 O2 + 2 AH2 + 4,4'-Diaponeurosporene <=> 3 H2O + 2 A + 4,4'-Diaponeurosporen-4-al (rxn16575; gapfilling)
O2 + AH2 + 4,4'-Diaponeurosporen-4-al <=> H2O + A + 4,4'-Diaponeurosporenic acid (rxn16576; gapfilling)
UDPglucuronate + D-Man-alpha-(1->3)-D-Glc-beta-(1->4)-D-Glc-alpha-1-diphospho-ditrans,octacis-undecaprenol <=> UDP + H+ + D-GlcA-beta-(1->2)-D-Man-alpha-(1->3)-D-Glc-beta-(1->4)-D-Glc-alpha-1-diphospho-ditrans,octacis-undecaprenol (rxn16580; gapfilling)
GDP-mannose + D-Glc-beta-(1->4)-Glc-alpha-1-diphospho-ditrans,octacis-undecaprenol <=> GDP + H+ + D-Man-alpha-(1->3)-D-Glc-beta-(1->4)-D-Glc-alpha-1-diphospho-ditrans,octacis-undecaprenol (rxn16581; gapfilling)
GDP-mannose + D-GlcA-beta-(1->2)-D-Man-alpha-(1->3)-D-Glc-beta-(1->4)-D-Glc-alpha-1-diphospho-ditrans,octacis-undecaprenol <=> GDP + H+ + D-Man-beta-(1->4)-GlcA-beta-(1->2)-D-Man-alpha-(1->3)-D-Glc-beta-(1->4)-D-Glc-alpha-1-diphospho-ditrans,octacis-undecaprenol (rxn16582; gapfilling)
H+ + Molybdate + Adenylated molybdopterin => H2O + AMP + Molybdoenzyme molybdenum cofactor (rxn16583; gapfilling)
L-Ascorbate + Fe+3 => 2 H+ + Ascorbate radical + Fe+2 (rxn16587; gapfilling)
H2O2 + Fatty acid <=> H2O + 2-Hydroxy fatty acid (rxn16588; gapfilling)
H2O2 + Fatty acid <=> H2O + 3-Hydroxy fatty acid (rxn16589; gapfilling)
Cyclic secondary alcohol + C15602 <=> Cyclic ketone + p-Hydroquinone (rxn16590; gapfilling)
FAD + 4,4'-Diapo-zeta-carotene <=> FADH2 + 4,4'-Diaponeurosporene (rxn16593; gapfilling)
NADP + Reduced coenzyme F420 <=> NADPH + H+ + Coenzyme F420 (rxn16596; gapfilling)
3 Nitrite => H2O + H+ + Nitrate + 2 NO (rxn16597; gapfilling)
Phosphate + GDP-glucose => GDP + H+ + Glucose-1-phosphate (rxn16598; gapfilling)
UDP-L-rhamnose + Soyasaponin III <=> UDP + H+ + Soyasaponin I (rxn16600; gapfilling)
Phosphoenolpyruvate + D-Man-beta-(1->4)-GlcA-beta-(1->2)-D-Man-alpha-(1->3)-D-Glc-beta-(1->4)-D-Glc-alpha-1-diphospho-ditrans,octacis-undecaprenol => Phosphate + 4,6-CH3(COO-)C-D-Man-beta-(1->4)-D-GlcA-beta-(1->2)-D-Man-alpha-(1->3)-D-Glc-beta-(1->4)-D-Glc-alpha-1-diphospho-ditrans,octacis-undecaprenol (rxn16604; gapfilling)
CMP-KDO + alpha-Kdo-(2->8)-alpha-Kdo-(2->4)-alpha-Kdo-(2->6)-lipid IVA => CMP + H+ + alpha-Kdo-(2->8)-[alpha-Kdo-(2->4)]-alpha-Kdo-(2->4)-alpha-Kdo-(2->6)-lipid IVA (rxn16608; gapfilling)
Lipid IV(A) + Undecaprenyl phosphate alpha-L-Ara4N <=> di-trans,poly-cis-Undecaprenyl phosphate + Lipid IIA (rxn16615; gapfilling)
kdo2-lipid iva + Undecaprenyl phosphate alpha-L-Ara4N <=> di-trans,poly-cis-Undecaprenyl phosphate + alpha-Kdo-(2->4)-alpha-Kdo-(2->6)-[4-P-L-Ara4N]-lipid IVA (rxn16616; gapfilling)
kdo2-lipid a + Undecaprenyl phosphate alpha-L-Ara4N <=> di-trans,poly-cis-Undecaprenyl phosphate + alpha-Kdo-(2->4)-alpha-Kdo-(2->6)-[4-P-L-Ara4N]-lipid A (rxn16623; gapfilling)
O2 + 2-Oxoglutarate + 2 H+ => H2O + 3 CO2 + Ethylene (rxn16626; gapfilling)
O2 + 2-Oxoglutarate + L-Arginine => H2O + CO2 + Succinate + H+ + 1-Pyrroline-5-carboxylate + Guanidine (rxn16627; gapfilling)
H2O + 2 Cytochrome c3+ + Arsenite <=> H+ + 2 Cytochrome c2+ + Arsenate (rxn16629; gapfilling)
N-Acetyl-alpha-neuraminate <=> N-Acetyl-beta-neuraminate (rxn16638; gapfilling)
O2 + FMNH2 + Triglycollamic acid => H2O + Glyoxalate + FMN + Iminodiacetate (rxn16639; gapfilling)
O2 + Linolenate => (9R,10E,12Z,15Z)-9-Hydroperoxyoctadeca-10,12,15-trienoate (rxn16651; gapfilling)
NADPH + O2 + H+ + Pentalen-13-ol => 2 H2O + NADP + Pentalen-13-al (rxn16654; gapfilling)
S-Adenosyl-L-methionine + Mycinamicin III <=> S-Adenosyl-homocysteine + H+ + Mycinamicin IV (rxn16664; gapfilling)
2-Oxoglutarate + dTDP-3-amino-3,6-dideoxy-alpha-D-galactopyranose <=> L-Glutamate + dTDP-3-dehydro-6-deoxy-alpha-D-galactopyranose (rxn16665; gapfilling)
H2O + Halima-5(6),13-dien-15-yl diphosphate => PPi + Tuberculosinol (rxn16669; gapfilling)
H2O + Halima-5(6),13-dien-15-yl diphosphate => PPi + (13S)-Isotuberculosinol (rxn16670; gapfilling)
H2O + beta-D-4-Deoxy-delta4-GlcA-(1->4)-beta-D-Glc-(1->4)-alpha-L-Rha-(1->3)-beta-D-Glc <=> 5-Dehydro-4-deoxy-D-glucuronate + beta-D-Glc-(1->4)-alpha-L-Rha-(1->3)-beta-D-Glc (rxn16672; gapfilling)
NADPH + O2 + H+ + 9beta-Pimara-7,15-dien-19-ol => 2 H2O + NADP + 9beta-Pimara-7,15-dien-19-al (rxn16704; gapfilling)
NADPH + O2 + 9beta-Pimara-7,15-dien-19-al => H2O + NADP + 9beta-Pimara-7,15-dien-19-oate (rxn16705; gapfilling)